A logical model


Species
- CSF2: levels 0-1; fixed; UniProt P04141 CSF2. Granulocyte-macrophage colony-stimulating factor [1] CSF2 stimulates the growth and differentiation of hematopoietic precursor cells from various lineages, including granulocytes, macrophages, eosinophils and erythrocytes. In 1994, Sallusto and Lazavecchia reported an in vitro protocol enabling the differentiation of human monocyte into dendritic cells (moDC), in the presence of granulocyte macrophage colony stimulating factor (CSF2) and interleukin 4 (IL4) [2].
- IL4: levels 0-1; fixed; UniProt P05112 IL4. Interleukin-4 [1] IL4 participates in several B cell activation process. It induces the expression of class II MHC molecules in resting B cells. In 1994, Sallusto and Lazavecchia reported an in vitro protocol enabling the differentiation of human monocyte into dendritic cells (moDC), in the presence of granulocyte macrophage colony stimulating factor (CSF2) and interleukin 4 (IL4) [2].
- CSF2R: levels 0-1; UniProt P15509 CSF2RA. Granulocyte-macrophage colony-stimulating factor receptor [1]. Low affinity receptor for granulocyte-macrophage colony-stimulating factor. Upon CSF2 binding, CSF2R induces the proliferation, differentiation, and functional activation of hematopoietic cells [1]. GM-CSFR contains two distinct subunits, a specific-chain (GM CSFR; CD116) and a common chain, which is shared between the GM CSFR, the IL3 receptor, and the IL5 receptor. Signaling is initiated by the cytoplasmic tyrosine kinasejanus kinase 2 (JAK2), which then acts on various downstream proteins [2].
- IL4R: levels 0-1; UniProt P24394 IL4R. Receptor for both interleukin 4, activating the JAK (1,3)-STAT (3,6) pathway [1]. Upon binding of IL4, the activation of the JAK-STAT pathway, enables the development of immature DCs [2].
- AhR: levels 0-1; UniProt P35869 AHR. Aryl hydrocarbon receptor [1] Ligand-activated transcription factor that enables cells to adapt to changing conditions by sensing compounds from the environment, diet, microbiome and cellular metabolism, and which plays important roles in development, immunity and cancer. Whereas ERK inhibition upregulated AhR dependent transcriptionin in vitro generated monocyte derived cells (moDCs and Macrophages) [2]
- AP1: levels 0-1; UniProt P05412 JUN. Transcription factor AP-1. Transcription factor that recognizes and binds to the enhancer heptamer motif 5'-TGA[CG]TCA-3' [1]. Macrophage specific H3K4me1 regions were characterized by a distinct motif composition, including GT box, an AP1 like motif, an E box element, the consensus PU.1 motif, a composite CEBP_bZIP element, and a NFKB motif [2].
- ATF1: levels 0-1; UniProt P18846 ATF1. Cyclic AMP-dependent transcription factor ATF-1 [1]. ATF1 binds the cAMP response element (CRE) present in many viral and cellular promoters. Binds to the Tax-responsive element (TRE) of HTLV-I [1]. Using matrix-scan, we predicted STAT6 binding sites in the regulatory region, annotated with chromHMM in this study, of the ATF1 coding gene.
- BATF3: levels 0-1; UniProt Q9NR55 BATF3. Basic leucine zipper transcriptional factor ATF-like 3 [1] AP-1 family transcription factor that controls the differentiation of CD8+ thymic conventional dendritic cells in the immune system. KLF4 and BATF3 serve as critical transcription factors downstream of IRF8 to induce the differentiation of monocytes and DCs, respectively [2] Using matrix-scan, we predicted binding of USF1, and IRF8 in the regulatory region, annotated with chromHMM in this study, of the BATF3 coding gene.
- CEBPa: levels 0-1; UniProt P49715 CEBPA. CCAAT/enhancer-binding protein alpha [1], expressed in myeloid progenetors [2] . IRF8 blocks the activity of CEBPa to suppress the neutrophil differentiation program [3]. CEBP transcription factors, and CEBPb in particular, have long been implicated in the regulation of monocyte macrophage differentiation, whereas CEBPa appears to be more important for the maturation of granulocytes. STAT5-mediated downregulation [4]. Using matrix-scan, we predicted binding sites for CEBBa, FOXO1, and PU.1 in the regulatory region, annotated with chromHMM in this study, of the CEBPa gene.
- CEBPb: levels 0-1; UniProt P17676 CEBPB. CCAAT/enhancer-binding protein beta [1]. CEBP transcription factors, and CEBPb in particular, have long been implicated in the regulation of monocyte macrophage differentiation, whereas CEBPa appears to be more important for the maturation of granulocytes. Macrophage specific H3K4me1 regions were characterized by a distinct motif composition, including GT box, an AP1 like motif, an E box element, the consensus PU.1 motif, a composite CEBP_bZIP element, and a NFKB motif [2] C/EBPbeta almost always binds at C/EBPa binding sites and can rescue the formation of granulocytes in C/EBPalpha deficient
- FOS: levels 0-1; UniProt P01100 FOS. Proto-oncogene c-Fos [1]. Nuclear phosphoprotein which to gether with JUN forms AP-1 complex. Activated ERK in turn stabilizes c-Fos [2].
- cMYC: levels 0-1; UniProt P01106 MYC. Myc proto-oncogene protein [1]. Transcription factor that binds DNA in a non-specific manner, but also specifically recognizes the core sequence 5'-CAC[GA]TG-3'. Myc ctivates the transcription of growth-related genes. U0126 treatment significantly reduced the expression of wellknown targets of ERK (FOS, MYC, DUSP6) [2].
- CREB: levels 0-1; UniProt P16220 CREB1. Cyclic AMP-responsive element-binding protein 1. Phosphorylation-dependent transcription factor that stimulates transcription upon binding to the DNA cAMP response element (CRE), a sequence present in many viral and cellular promoters. It has been reported that the phosphorylation of CREB is mediated by p38 and by ERK-1/2 [2].
- ELK4: levels 0-1; UniProt P28324 ELK4. ETS domain-containing protein Elk-4 [1]. Rlk-4 is Involved in both transcriptional activation and repression. Interaction with SIRT7 leads to recruitment and stabilization of SIRT7 at promoters, followed by deacetylation of histone H3 at 'Lys-18' (H3K18Ac) and subsequent transcriptional repression [1]. The expression of ELK4 is upregulated during human monocytic differentiation in vitro[2].
- FOXO1: levels 0-1; UniProt Q12778 FOXO1. Forkhead box protein O1. Transcription factor that is the main target of insulin signaling and regulates metabolic homeostasis in response to oxidative stress [1]. Activated PKB regulates many targets, including the FOXO transcription factors, the TSC1 TSC2 complex, and the mTOR complex 1 (mTORC1) [2]. Using matrix-scan, we predicted binding sites for KLF4, and PU.1 in the regulatory region, annotated with chromHMM in this study, of the FOXO1 coding gene.
- IRF4: levels 0-1; UniProt Q15306 IRF4. Interferon regulatory factor 4 [1]. Transcriptional activator. Binds to the interferon-stimulated response element (ISRE) of the MHC class I promoter. Binds the immunoglobulin lambda light chain enhancer, together with PU.1 [1]. DCs were found to express IRF4 mRNA and protein constitutively, and STAT and NFkB transcription factors play an important role inregulating IRF4 expression in DCs [2,3]. The promoter of IRF4, a gene involved in subset-specific DC development, also contains several putative NF-kB binding sites [4]. Using matrix-scan, we predicted binding sites for AHR, IRF4 [2], PU.1, a
- IRF8: levels 0-1; UniProt Q02556 IRF8. Interferon regulatory factor 8. Transcription factor that specifically binds to the upstream regulatory region of type I interferon (IFN) and IFN-inducible MHC class I genes (the interferon consensus sequence (ICS) [1]. The differentiation of MO in vitro culture systems is multifaceted, integrating time-dependent signals delivered by GM-CSF and IL-4 and orchestrated by NCOR2 [2]. Introduction of KLF4 into an Irf8(-/-) myeloid progenitor cell line induced a subset of IRF8 target genes and caused partial monocyte differentiation [3]. Using matrix-scan, we predicted binding sites for KLF4, and PU
- KLF4: levels 0-1; UniProt O43474 KLF4. Krueppel-like factor 4 [1] KLF4 binds the 5'-CACCC-3' core sequence. PU.1 induced the KLF4 promoter 15 fold [2] KLF4 and BATF3 serve as critical transcription factors downstream of IRF8 to induce the differentiation of monocytes and DCs, respectively [3,4]. Using matrix-scan, we predicted binding sites for AP1, NR4A1, and STAT5 in the regulatory region, annotated with chromHMM in this study, of the KLF4 gene.
- MAFB: levels 0-1; UniProt Q9Y5Q3 MAFB. Transcription factor MafB [1]. Acts as a transcriptional activator or repressor. Plays a pivotal role in regulating lineage-specific hematopoiesis by repressing ETS1-mediated transcription of erythroid-specific genes in myeloid cells [1]. Pu.1 in monocytes favors DC development at the expense of a macrophage fate by directly inhibiting expression of the macrophage factor, MafB, suggesting that Pu.1 could be an important decision factor between DC and macrophage commitment [2]. MafB gene silencing improved the differentiation potential of CD14+ cells into mDCs, increasing the percentage of mDCs
- NFKB1_RelA: levels 0-1; UniProt P19838 NFKB1. Nuclear factor NF-kappa-B p105 subunit [1]. NFkB complexes are formed by Rel like domain containing proteins RELA/p65, RELB, NFKB1/p105, NFKB1/p50, REL or NFKB2/p52. The heterodimeric p65-p50 complex appears to be most abundant. NFkB activation is achieved through the IKK complex, which phosphorylates IkB [2, 3].
- NFKB2: levels 0-1; UniProt Q00653 NFKB2. Nuclear factor NF-kappa-B p100 subunit. NF-kappa-B is a pleiotropic transcription factor present in almost all cell types and is the endpoint of a series of signal transduction events that are initiated by a vast array of stimuli related to many biological processes such as inflammation, immunity, differentiation, cell growth, tumorigenesis and apoptosis [1]. GM CSF induced activation of STAT5 and canonical NFkB transcription factors increases the intrinsic immunogenicity of the DCs generated. STAT5-mediated downregulation of PU.1 and C/EBP. STAT5 activates NFKB2 by phosphorylation [2].
- NR4A1: levels 0-1; UniProt P22736 NR4A1. Nuclear receptor subfamily 4 group A member 1 [1,2]. One of the main roles of Nr4a1 is related to its requirement in the differentiation of the Ly6Clo monocytes, which continually survey the blood vessel lumen. In the absence of Nr4a1, this specific population of monocytes is arrested in the bone marrow, as shown in studies of Nr4a1−/− mice [3].
- PRDM1: levels 0-1; UniProt O75626 PRDM1. PR domain zinc finger protein 1 [1]. Transcription factor that mediates a transcriptional program in various innate and adaptive immune tissue-resident lymphocyte T cell types such as tissue-resident memory T (Trm), natural killer (trNK) and natural killer T (NKT) cells and negatively regulates gene expression of proteins that promote the egress of tissue-resident T-cell populations from non-lymphoid organs. PRDM1 silencing significantly decreased moDC differentiation, while increasingthe proportion of moMacs [2]. Using matrix-scan, we predicted binding of IRF4 and KLF4 in the promoter region
- PU1: levels 0-2; UniProt P17947 SPI1. Transcription factor PU.1 [1]. PU.1 binds to the PU-box, a purine-rich DNA sequence (5'-GAGGAA-3') that can act as a lymphoid-specific enhancer. This protein is a transcriptional activator is involved in the differentiation or activation of macrophages or B-cells [2]. PU.1 is necessary for all DC development because Sfpi1 homozygotic mutant neonates lacked thymic DCs and were unable to generate DCs in vitro in response to GMCSF [3]. An alternative mechanism may involve STAT6 [4].
- STAT3: levels 0-2; UniProt P40763 STAT3. Signal transducer and transcription activator that mediates cellular responses to interleukins, KITLG/SCF, LEP and other growth factors [1]. SOCS proteins are themselves encoded by STAT target genes and thus provide a transcription dependent negative feedback mechanism [3]. lncDC bound directly to STAT3 in the cytoplasm, which promoted STAT3 phosphorylation on tyrosine705 by preventing STAT3 binding to and dephosphorylation by SHP1 [2,4].
- STAT5: levels 0-1; UniProt P42229 STAT5A. Signal transducer and activator of transcription 5A. Carries out a dual function: signal transduction and activation of transcription [1]. Of the signaling proteins contributing to GM CSF driven DC development, JAK2 activated STAT5 is the clearest regulator of differentiation [2].
- STAT6: levels 0-1; UniProt P42226 STAT6. Signal transducer and activator of transcription 6. Carries out a dual function: signal transduction and activation of transcription. Involved in IL4/interleukin-4 and IL3/interleukin-3-mediated signaling [1]. The IL4 receptor (IL4R) signals the activation of the JAK3-STAT6 pathway through its common gamma chain, which leads to the development of immature DCs [2,3,4].
- USF1: levels 0-1; UniProt P22415 USF1. Upstream stimulatory factor 1. Transcription factor that binds to a symmetrical DNA sequence (E-boxes) (5'-CACGTG-3') that is found in a variety of viral and cellular promoters [1]. Involvement of USF in myeloid cell differentiation[2]. Using matrix-scan, we predicted binding sites for KLF4, and PU.1 in the regulatory region, annotated with chromHMM in this study, of the USF1 gene.
- NCOR2: levels 0-1; UniProt Q9Y618 NCOR2. Nuclear receptor corepressor 2 [1]. Mediates the transcriptional repression activity of some nuclear receptors by promoting chromatin condensation, thus preventing access of the basal transcription [1]. Using matrix-scan, we predicted binding sites for AHR, IRF4, and STAT6 in the regulatory region, annotated with chromHMM in this study, of the NCOR2 gene. NCOR2 was identified as a key transcriptional hub linked to IL4 dependent differentiation of MOs [2].
- JAK2: levels 0-1; UniProt O60674 JAK2. Tyrosine-protein kinase JAK2 [1]. Non-receptor tyrosine kinase involved in various processes such as cell growth, development, differentiation or histone modifications. JAK2 mediates signaling events essential for both innate and adaptive immunity [1]. Src kinases are recruited to BetaC by their SH2 domains that interact with phosphorylated Y612, Y695, and Y750 [2]. The STATs are primarily phosphorylated by JAK2. PTP1B recognizes TYK2 on JAK2, but noton JAK1, and can modulate signaling responses to IFNgamma and IFNalfa [3].
- Src: levels 0-1; UniProt P12931 SRC. Proto-oncogene tyrosine-protein kinase Src [1]. Non-receptor protein tyrosine kinase activated following engagement of many different classes of cellular receptors including immune response receptors, integrins and other adhesion receptors, receptor protein tyrosine kinases, G protein-coupled receptors as well as cytokine receptors [1]. Src kinases are recruited to BetaC by their SH2 domains that interact with phosphorylated Y612, Y695, and Y750. The STATs are primarily phosphorylated by JAK2, butalso by Src kinases [2].
- PI3K: levels 0-1; UniProt P48736 PIK3CG. Phosphatidylinositol 4,5-bisphosphate 3-kinase catalytic subunit gamma isoform [1]. PI3K phosphorylates PtdIns(4,5)P2 (Phosphatidylinositol 4,5 bisphosphate) to generate phosphatidylinositol 3,4,5 trisphosphate (PIP3) [1]. Activity of PI3K is promoted by JAK2 mediated phosphorylation of p85 [2].
- PIP3: levels 0-1. Phosphatidylinositol (3,4,5) trisphosphate [1]. PIP3 is the product of the phosphorylation of phosphatidylinositol (4,5) bisphosphate (PIP2) by class I phosphoinositide 3 kinases (PI3K). It is a phospholipid that resides on the plasma membrane [1]. PI3K functions mainly through the generation of PIP3, an activity counteracted by phosphatases PTEN and SHIP [2].
- AKT: levels 0-1; UniProt P31749 AKT1. RAC-alpha serine/threonine-protein kinase [1]. There are three closely related serine/threonine-protein kinases (AKT1, AKT2 and AKT3), which regulate metabolism, proliferation, cell survival, growth and angiogenesis. PIP3 acts as a second messenger, regulating a large variety of downstream targets, including the protein kinase B (PKB; also called AKT) [2].
- PTEN: levels 0-1; UniProt P60484 PTEN. Phosphatidylinositol 3,4,5 trisphosphate 3 phosphatase and dual-specificity protein phosphatase PTEN [1]. PTEN acts as a dual specificity protein phosphatase, dephosphorylating tyrosine, serine and threonine phosphorylated proteins. It is activated by MEK1 [2] A ternary complex between MEK1, MAGI1 and PTEN mediates the translocation of PTEN to the membrane and thereby regulates the concentration of PIP3 and AKT activation. Both MEK1 and MAGI1 are necessary for complex formation, and PTEN will not bind to one component if the other is missing [3].
- MEK1: levels 0-1; UniProt Q02750 MAP2K1. Dual specificity mitogen-activated protein kinase kinase 1 (MAP2K1 or MEK1) [1] Phosphorylation of MEK1 T292 relays a negative feedback within the ERK pathway and initiates the deactivation of the PIP3 AKT pathway through the membrane localization of MAGI PTEN, acting as a temporal switch for both cascades. ERK regulates the binding of MEK1 to WW domain containing proteins and may negatively affect survival by promoting the membrane recruitment of PTEN in the context of the MEK1/MAGI1/PTEN complex [2].
- MAGI1: levels 0-1; UniProt Q96QZ7 MAGI1. Membrane associated guanylate kinase, WW and PDZ domain containing protein 1 [1]. MAGI1 presumably plays a role as scaffolding protein at cell-cell junctions and regulates acid-induced ASIC3 currents by modulating its expression at the cell surface [1]. MEK1 is essential for the formation of a complex containing MAGI1 and PTEN and for their membrane translocation upon growth factor stimulation. Mutation of the WW domains of MAGI1, in particular of WW2, strongly reduced MEK1 binding by a WW MAGI1 fragment or by full length MAGI1. A ternary complex involving MEK1, MAGI1, and PTEN, mediates the t
- CLIP1: levels 0-1; UniProt P30622 CLIP1. CAP-Gly domain-containing linker protein 1 [1,2]. Binds to the plus end of microtubules and regulates the dynamics of the microtubule cytoskeleton. Promotes microtubule growth and microtubule bundling. Links cytoplasmic vesicles to microtubules and thereby plays an important role in intracellular vesicle trafficking. Plays a role macropinocytosis and endosome trafficking [1]. The microtubule plus-end protein CLIP-170 (also known as CLIP1) is a direct AMPK substrate[3].
- mTORC1: levels 0-1; UniProt P42345 MTOR. Serine/threonine-protein kinase mTOR [1,2]. The mTOR complex 1 (MTORC1) belongs to a family of phosphatidylinositol kinase-related kinases. These kinases mediate cellular responses to stresses such as DNA damage and nutrient deprivation. MTORC1 acts as the target for the cell-cycle arrest and immunosuppressive effects of the FKBP12-rapamycin complex [1]. Activated PKB regulates the mTORC1 [3].
- SHC_GRB2_mSOS: levels 0-1. Complex involving SHC, GRB2 and mSOS. The main MAPK pathway activated by the GM CSF receptor is the MEK/ERK pathway. The recruitment of mSOS to the SHC GRB2 complex enables mSOS to catalyze RAS activation [1].
- RAS: levels 0-1; UniProt P01116 KRAS. GTPase KRas [1]. Ras proteins bind GDP,GTP and possess intrinsic GTPase activity) [1]. The main MAPK pathway activated by the GM CSF receptor is the MEK/ERK pathway. The recruitment of mSOS to the SHC GRB2 complex enables mSOS to catalyze RAS activation. Formation of active GTP bound RAS from inactive GDP bound RAS leads to the successive activation of RAF, MEK, and ERK [2].
- RAF: levels 0-1; UniProt P04049 RAF1. RAF proto-oncogene serine, threonine-protein kinase [1]. RAF acts as a regulatory link between the membrane-associated Ras GTPases and the MAPK ERK cascade, and functions as a switch determining cell fate decisions including proliferation, differentiation, apoptosis, survival and oncogenic transformation [2].
- ERK: levels 0-1; UniProt P27361 MAPK3. Mitogen-activated protein kinase 3 [1]. ERK acts as an essential component of the MAP kinase signal transduction pathway. MAPK1/ERK2 and MAPK3/ERK1 are the 2 MAPKs which play an important role in the MAPK/ERK cascade. DUSP6 Inactivates MAP kinases, with a specificity for the ERK family [2,3].
- JUN: levels 0-1; UniProt P05412 JUN. Proto-oncogene c-Jun [1]. Nuclear phosphoprotein which to gether with FOS forms AP-1 complex. In response to growth factors, ERK-1/2, c-Jun NH2-terminal kinase 1 (JNK-1), and p38 are activated [2].
- JNK: levels 0-1; UniProt P45983 MAPK8. Jun N-Terminal Kinase. Extracellular stimuli such as proinflammatory cytokines or physical stress stimulate the stress-activated protein kinase/c-Jun N-terminal kinase (SAP/JNK) signaling pathway [1]. Raf and MAPK (ERK) are not the only downstream targets of K-ras, the small GTP-binding proteins Rac and Rho, and the stress-activated protein kinase pathway (also referred to as the c-jun N-terminal kinase (JNK) pathway) [2,3]
- TAU: levels 0-1; UniProt P10636 MAPT. Microtubule-associated protein tau [1,2]. Promotes microtubule assembly and stability, and might be involved in the establishment and maintenance of neuronal polarity. The C-terminus binds axonal microtubules while the N-terminus binds neural plasma membrane components, suggesting that tau functions as a linker protein between both [1]. ERK regulated TAU phosphorylation [3].
- CPLA2: levels 0-1; UniProt P47712 PLA2G4A. Cytosolic phospholipase A2. Has primarily calcium-dependent phospholipase and lysophospholipase activities, with a major role in membrane lipid remodeling and biosynthesis of lipid mediators of the inflammatory response [1,2]. CPLA2 (PLA2G4) is downregulated when ERk is inhactive [3].
- FLT3: levels 0-1; UniProt P36888 FLT3. Receptor-type tyrosine-protein kinase FLT3 [1]. FLT3 acts as cell-surface receptor for the cytokine FLT3LG and regulates differentiation, proliferation and survival of hematopoietic progenitor cells and of dendritic cells. PU1 directly regulated Flt3 expression in DCs and their precursors in a dose-dependent manner [2].
- GSK3B: levels 0-1; UniProt P49841 GSK3B. Glycogen synthase kinase-3 beta [1]. GSK3B is negatively regulated by AKT dependent phosphorylation and is required to avoid human monocyte to macrophage differentiationin monocyte derived DC differentiation cultures [2].
- IKK: levels 0-1. GM CSF induced canonical NFkB activation is scrucial to ensure differentiation and survival of DC precursors [1].
- JAK3: levels 0-1; UniProt P52333 JAK3. Tyrosine-protein kinase JAK3 [1]. JAK3 mediates essential signaling events in both innate and adaptive immunity. The IL4 receptor (IL4R) signals the activation of the JAK3-STAT6 pathway through its common gamma chain, which leads to the development of immature DCs [2].
- JAK1: levels 0-1; UniProt P23458 JAK1. Tyrosine-protein kinase JAK1 [1] IL4R signal transduction is initiated by receptor-associated kinases, i.e. a member of JAK family, including JAK1 [2].
- SHP1: levels 0-1; UniProt P29350 PTPN6. Tyrosine-protein phosphatase non-receptor type 6 [1]. SHP1 modulates signaling by tyrosine phosphorylated cell surface receptors such as KIT and the EGF receptor/EGFR. The SH2 region interacts with other cellular components to modulate its own phosphatase activity against interacting substrates. LncDC promotes STAT3 phosphorylation via inhibiting the action of Src homology region 2 domain containing phosphatase 1 (SHP1) [2].
- CIITA: levels 0-1; UniProt P33076 CIITA. MHC class II transactivator [1]. CIITA is essential for transcriptional activity of the HLA class II promoter, via the proximal promoter. No DNA binding of in vitro translated CIITA was detected. It may act in a coactivator-like fashion through protein-protein interactions by contacting factors binding to the proximal MHC class II promoter, to elements of the transcription machinery, or both [1]. STAT5 promotes the expression of MHC class II transactivatorprotein (CIITA), which is essential for proper transcription of the MHC class II promoter [2].
- ITGAX: levels 0-1; UniProt P20702 ITGAX. Integrin alpha-X [1]. ITGAX is a receptor for fibrinogen and a moDC marker [2,3,5,6]. It mediates cell-cell interaction during inflammatory responses. It is especially important for monocyte adhesion and chemotaxis. PU.1 transactivates the Itgax promoter via direct binding to the cis element on the gene in DCs and through gene regulation of a partner molecule, IRF4, which transactivates the Itgax gene in a synergistic manner with PU.1 [4]. Using matrix-scan, we predicted binding sites for IRF4, PU.1 and PRDM1, in the regulatory region, annotated with chromHMM in this study, of the ITGAX coding
- LnC_DC: levels 0-1. Long non coding RNA espressed in DCs [1,2]. This lncRNA lncDC regulates differentiation of dendritic cells (DCs), the most potent antigen-presenting cells of the immune system [1]. lncDC binds directly to STAT3 in the cytoplasm, which promoted STAT3 phosphorylation on tyrosine705 by preventing STAT3 binding to and dephosphorylation by SHP1 [3]. PU.1 directs lncDC expression in human cDCs [4]. Using matrix-scan, we predicted binding sites for IRF4, and STAT5 in the regulatory region, annotated with chromHMM in this study, of the LnC-DC gene.
- IL4_gene: levels 0-1; UniProt P05112 IL4. Gene encoding Interleukin-4 [1]. IL4 gene is regulated by STAT6 [2].
- DUOX1: levels 0-1; UniProt Q9NRD9 DUOX1. Dual oxidase 1 [1]. DUOX1 generates hydrogen peroxide which is required for the activity of thyroid peroxidase/TPO and lactoperoxidase/LPO [1]. STAT6 did interacts specifically with DC-specific genes like DUOX1 and SLAMF1 in DC differentiation [2]. Using matrix-scan, we predicted binding sites for IRF4, and Pu.1 in the regulatory region, annotated with chromHMM in this study, of the DUOX1 coding gene.
- SLAMF1: levels 0-1; UniProt Q13291 SLAMF1. Signaling lymphocytic activation molecule [1]. SLAM receptors triggered by homo- or heterotypic cell-cell interactions are modulating the activation and differentiation of a wide variety of immune cells and are involved in the regulation and interconnection of both innate and adaptive immune response [1]. STAT6 did interacts specifically with DC-specific genes like DUOX1 and SLAMF1 in DC differentiation [2]. Number of TFs such as IRF4, STAT6, could bind to SLAMF1 promoter and regulate its activity [3]. Using matrix-scan, we predicted binding sites for IRF4, and ELK4, in the regulatory region,
- MAOA: levels 0-1; UniProt P21397 MAOA. Amine oxidase [flavin-containing] A [1]. MAOA catalyzes the oxidative deamination of biogenic and xenobiotic amines and has important functions in the metabolism of neuroactive and vasoactive amines in the central nervous system and peripheral tissues [1]. The IL4/,Jak1/Stat3/Stat6 cascade regulates the expression of critical inflammatory genes, including ALOX15, monoamine oxidase A (MAOA), and the scavenger receptor CD36 [2]. Using matrix-scan, we predicted binding sites for STAT6, and PU.1in the regulatory region, annotated with chromHMM in this study, of the MAOA coding gene.
- HLA_DR: levels 0-1; UniProt P01911 HLA-DRB1. HLA class II histocompatibility antigen, DRB1 beta chain [1], expressed by DCs [2,3] STAT5 promotes the expression of MHC class II transactivatorprotein (CIITA), which is essential for proper transcripiton of the MHC class II promoter [4].
- ALOX15: levels 0-1; UniProt P16050 ALOX15. Polyunsaturated fatty acid lipoxygenase ALOX15 [1]. Non-heme iron-containing dioxygenase that catalyzes the stereo-specific peroxidation of free and esterified polyunsaturated fatty acids generating a spectrum of bioactive lipid mediators [1]. The IL4-Jak1-Stat3-Stat6 cascade regulates the expression of critical inflammatory genes, including ALOX15 [2]. Using matrix-scan, we predicted binding sites for STAT3,in the regulatory region, annotated with chromHMM in this study, of the ALOX15 coding gene.

This is source.multivalued (SBML model, repository sybila/biodivine-boolean-models).



Sallusto and Lazavecchia (1994) describe for the first time a protocol enabling the differentiate human monocytes into dendritic cells (moDC) in vitro, in the presence of granulocyte macrophage colony stimulating factor (CSF2) and interleukin 4 (IL4) [1]. This model integrates current data on the signaling pathways involved in this differentiation process, together with relevant transcription factor ChIP-seq data In particular, we consider novel putative regulatory interactions based on the analysis of target gene promoters, using the tool matrix-scan from the RSAT software suite [2] and selected transcriptional factor binding profiles from the JASPAR database [3] (part 1 of 2)